Possible origins of urinary excretion of 3MGC (U-3MGC) in SLOS
No evidence for mevalonate shunting in moderately affected children with Smith-Lemli-Opitz syndrome. Jean-Baptiste Roullet, et al. J Inherit Metab Dis. ;35(5):859-869. PMC3404269, F1

Possible origins of urinary excretion of 3MGC (U-3MGC) in SLOS. Dotted lines represent multiple metabolic steps. Red arrows indicate reported changes in metabolite concentration or excretion. When in parenthesis, the arrows indicate putative changes. In SLOS, 7-dehydrocholesterol reductase (7-DHC reductase) deficiency causes low cholesterol, 7-DHC accumulation and diversion of 7-DHC precursors toward dolichol and ubiquinone, whereas mevalonate (MVA) is normal. Short-chain isoprenoid precursor 3,3’-dimethylallyl pyrophosphate (DMA-PP) may also accumulate as a consequence of 7-DHC reductase deficiency. DMA-PP may be metabolized into 3-methylglutaconyl-CoA via the shunt pathway and excreted in the urine as 3MGC (pathway 1). Alternatively, 3-methylglutaconyl-CoA may be converted to HMG-CoA by mitochondrial 3MGC-CoA hydratase and further converted to CO2 or fatty acids (pathway 2). 3-Methylglutaconic acid is also a byproduct of the mitochondrial leucine catabolic pathway (pathway 3). Hence, in SLOS, increased U-3MGC may be caused by 1) increased diversion of MVA through the shunt pathway secondary to either MVA accumulation and overflow or activation of the enzymes of the MVA shunt pathway, or 2) impaired mitochondrial function, a potential consequence of altered cell membrane structure ().

Text mining of the figure suggests these Homo sapiens genes: DMAP1, INPP5E
